Pathway figure: A proposed model for explaining the role of PGRN in the musculoskeletal system
Paper: The role of PGRN in musculoskeletal development and disease. Jessica Konopka, et al. Front Biosci (Landmark Ed). ;19:662-671. PMC4412357, F3
Text mining of the figure suggests these Homo sapiens genes: MAPK3, MAPK1, TNFRSF1A, TNFRSF1B, COMP, GRN

Caption: A proposed model for explaining the role of PGRN in the musculoskeletal system. PGRN plays a chondroprotective role in the metabolic cascade of cartilage degradation, promotes chondrocyte proliferation, via binding to TNFR2 receptor binding which acts as a downstream mediator of BMP-2 signaling and triggers osteoblastogenesis and bone regeneration. In cartilage, PGRN exhibits a particular affinity for the TNFR2 receptor, binds via the F-A-C domain and activates ERK 1/2 signaling stimulating chondrocyte function and proliferation. TNFR 1 binding to PGRN’s F-A-C domain prevents the activation of the NF-KB pathway by TNFα assisting in the chondro-protective process, thus, inhibiting the degradation of COMP by ADAMTS-7. The positive biofeedback loop between TNFa and ADAMTS 7 is indicated in the figure, and PGRN directly tampers with this biofeedback mechanism. In bone metabolism, TNFR2 receptors are of particular importance, where PGRN/TNFR interaction may mediate BMP-2 induction of de-novo osteogenesis.
